One subsystem of Curated model of A. baumannii AB5075 (BioModels MODEL2406250009), a genome-scale metabolic model of Acinetobacter baumannii AB5075: 28 reactions and 35 genes.
The model assigns no subsystems; reactions are grouped by the KEGG pathway of their KEGG reaction, so a group may be only a fragment of its pathway.

1. FORAMD, EC 3.5.1.49
   H2O + Formamide => Formate + Ammonium  (cytosol)

2. Formate dehydrogenase, EC 1.2.1.2
   Formate + NAD+ => CO2 + NADH  (cytosol)
   Genes: (ABUW_0944 and ABUW_0945) or ABUW_0945 or (ABUW_0945 and ABUW_1708)

3. Formyltetrahydrofolate deformylase, EC 3.5.1.10
   10-Formyltetrahydrofolate + H2O => Formate + H+ + 5,6,7,8-Tetrahydrofolate  (cytosol)
   Genes: ABUW_3427

4. Glycine hydroxymethyltransferase, reversible, EC 2.1.2.1
   L-Serine + 5,6,7,8-Tetrahydrofolate <=> Glycine + H2O + 5,10-Methylenetetrahydrofolate  (cytosol)
   Genes: ABUW_1333

5. Glycine Cleavage System, EC 2.1.2.10, 1.4.4.2, 1.8.1.4
   Glycine + NAD+ + 5,6,7,8-Tetrahydrofolate => CO2 + 5,10-Methylenetetrahydrofolate + NADH + Ammonium  (cytosol)
   Genes: ABUW_2283 or ABUW_0874 or (ABUW_0874 and ABUW_2283)

6. Glycolaldehyde dehydrogenase, EC 1.2.1.21
   Glycolaldehyde + H2O + NAD+ => Glycolate + 2 H+ + NADH  (cytosol)
   Genes: ABUW_2496

7. Glutamine synthetase, EC 6.3.1.2
   ATP + L-Glutamate + Ammonium => ADP + L-Glutamine + H+ + Phosphate  (cytosol)
   Genes: ABUW_1207 or ABUW_1586

8. Hydroxypyruvate isomerase, EC 5.3.1.22
   Hydroxypyruvate <=> 2-Hydroxy-3-oxopropanoate  (cytosol)
   Genes: ABUW_3309

9. Tartronate semialdehyde reductase, EC 1.1.1.60, 1.1.1.-
   2-Hydroxy-3-oxopropanoate + H+ + NADH <=> (R)-Glycerate + NAD+  (cytosol)
   Genes: ABUW_1939 or ABUW_3308

10. Glycerate kinase, EC 2.7.1.31
   ATP + (R)-Glycerate => 3-Phospho-D-glycerate + ADP + H+  (cytosol)
   Genes: ABUW_0943

11. 2 hydroxy 3 oxopropionate reductase  NAD, EC 1.1.1.-, 1.1.1.60
   (R)-Glycerate + NAD+ <=> H+ + NADH + 2 Hydroxy 3 oxopropanoate  (cytosol)
   Genes: ABUW_3308

12. Hydroxypyruvate reductase (NADH), EC 1.1.1.81, 1.1.1.26, 1.1.1.29
   H+ + Hydroxypyruvate + NADH => (R)-Glycerate + NAD+  (cytosol)
   Genes: ABUW_1449

13. Hydroxypyruvate reductase (NADPH), EC 1.1.1.81, 1.1.1.-, 1.1.1.79
   H+ + Hydroxypyruvate + NADPH => (R)-Glycerate + NADP+  (cytosol)
   Genes: ABUW_1449

14. Methylmalonyl-CoA mutase, EC 5.4.99.2
   Succinyl-CoA => (R)-Methylmalonyl-CoA  (cytosol)
   Genes: ABUW_3213

15. Methylmalonyl-CoA epimerase, EC 5.1.99.1
   (R)-Methylmalonyl-CoA <=> (S)-Methylmalonyl-CoA  (cytosol)
   Genes: ABUW_0640

16. Phosphoglycolate phosphatase, EC 3.1.3.18
   2-Phosphoglycolate + H2O => Glycolate + Phosphate  (cytosol)
   Genes: ABUW_3475 or ABUW_0083 or ABUW_3604

17. Propionyl-CoA carboxylase, EC 6.4.1.3
   ATP + Bicarbonate + Propanoyl-CoA => ADP + H+ + (S)-Methylmalonyl-CoA + Phosphate  (cytosol)
   Genes: ABUW_2453 or ABUW_0486 or (ABUW_0486 and ABUW_2603)

18. Acetyl-CoA C-acetyltransferase, EC 2.3.1.9
   2 Acetyl-CoA <=> Acetoacetyl-CoA + CoA  (cytosol)
   Genes: ABUW_1872 or ABUW_0647 or ABUW_0638 or ABUW_1674 or ABUW_3573

19. 3-ketoacyl-CoA thiolase, EC 2.3.1.9
   Acetoacetyl-CoA + CoA => 2 Acetyl-CoA  (cytosol)
   Genes: ABUW_1674 or ABUW_0647 or ABUW_3573

20. Citrate synthase, EC 2.3.3.3, 2.3.3.1, 2.3.3.16
   Acetyl-CoA + H2O + Oxaloacetate => Citrate + CoA + H+  (cytosol)
   Genes: ABUW_0867

21. Aconitase (half-reaction A, Citrate hydro-lyase), EC 4.2.1.3
   Citrate <=> Cis-Aconitate + H2O  (cytosol)
   Genes: ABUW_1593 or ABUW_3346

22. Aconitase (half-reaction B, Isocitrate hydro-lyase), EC 4.2.1.3
   Cis-Aconitate + H2O <=> Isocitrate  (cytosol)
   Genes: ABUW_1593 or ABUW_3346

23. Isocitrate lyase, EC 4.1.3.1
   Isocitrate => Glyoxylate + Succinate  (cytosol)
   Genes: ABUW_2888

24. Glyoxalate carboligase, EC 4.1.1.47
   2 Glyoxylate + H+ => 2-Hydroxy-3-oxopropanoate + CO2  (cytosol)
   Genes: ABUW_2941

25. Glycolate dehydrogenase (NAD), EC 1.1.1.79, 1.1.1.26, 1.1.1.29
   Glyoxylate + H+ + NADH => Glycolate + NAD+  (cytosol)
   Genes: ABUW_1449

26. Glycolate dehydrogenase (NADP), EC 1.1.1.79
   Glyoxylate + H+ + NADPH => Glycolate + NADP+  (cytosol)
   Genes: ABUW_1449

27. Malate synthase, EC 2.3.3.9
   Acetyl-CoA + Glyoxylate + H2O => CoA + H+ + L-Malate  (cytosol)
   Genes: ABUW_2234

28. Malate dehydrogenase, EC 1.1.1.37, 1.1.1.299
   L-Malate + NAD+ <=> H+ + NADH + Oxaloacetate  (cytosol)
   Genes: ABUW_0467

Genes: ABUW_1872, ABUW_0647, ABUW_0638, ABUW_1674, ABUW_3573, ABUW_1593, ABUW_3346, ABUW_0867, ABUW_0944, ABUW_0945, ABUW_1708, ABUW_3427, ABUW_2496, ABUW_1333, ABUW_1207, ABUW_1586, ABUW_2941, ABUW_0943, ABUW_2283, ABUW_0874, ABUW_1449, ABUW_3308, ABUW_3309, ABUW_2888, ABUW_2234, ABUW_0467, ABUW_0640, ABUW_3213, ABUW_3475, ABUW_0083, ABUW_3604, ABUW_2453, ABUW_0486, ABUW_2603, ABUW_1939

Subsystem: Glyoxylate and dicarboxylate metabolism